Pathway: gluconeogenesis
Organism: Aspergillus terreus

Class: Carbohydrate biosynthesis

Member: Pyruvate carboxylase, gene pyc, UniProt O93918, EC 6.4.1.1
  hydrogencarbonate + pyruvate + ATP = oxaloacetate + ADP + phosphate + H(+) [RHEA:20844]
  Cofactors: biotin, Zn(2+)
  Location: Cytoplasm
  Function: Pyruvate carboxylase catalyzes a 2-step reaction, involving the ATP-dependent carboxylation of the covalently attached biotin in the first step and the transfer of the carboxyl group to pyruvate in the second.
